Continuous impaired insulin signalling causes the activation of AD markers (GSK3B and TAU genes), thus increasing the amyloid beta aggregations leading to AD
Vitamins D and E Stimulate the PI3K-AKT Signalling Pathway in Insulin-Resistant SK-N-SH Neuronal Cells. Amirah Salwani Zaulkffali, et al. Nutrients. 2019 Oct;11(10):2525. PMC6836113, F10

Continuous impaired insulin signalling causes the activation of AD markers (GSK3β and TAU genes), thus increasing the amyloid beta aggregations leading to AD. Current study reports the role of vitamin D, E and the combinations of vitamins D and E in restoring insulin signalling to normal physiological condition by downregulating GSK3β and TAU genes, eventually reducing the risk of AD.

Candidate Homo sapiens genes, from OCR of the figure and alias matching: GSK3B, VIT, PDK1
